FMN regulon
Actinobacillus pleuropneumoniae serovar 7 str. AP76, RegPrecise 3

Biological process: Riboflavin biosynthesis
Effector: Flavin mononucleotide
Regulator family: RF00050
Regulog: FMN - Pasteurellales
Regulator type: RNA regulatory element
Size: 4 genes in 1 operons
Method: comparative genomics reconstruction; positions are relative to the first gene's start codon

Regulated operons:
Operon ribD-ribE-ribBA-ribH
  Element: ATAATCTTCAGGGCA... at -212 (score 125.4)
  ribD (APP7_0406): Diaminohydroxyphosphoribosylaminopyrimidine deaminase (EC 3.5.4.26) / 5-amino-6-(5-phosphoribosylamino)uracil reductase (EC 1.1.1.193)
  ribE (APP7_0407): Riboflavin synthase alpha chain (EC 2.5.1.9)
  ribBA (APP7_0408): 3,4-dihydroxy-2-butanone 4-phosphate synthase / GTP cyclohydrolase II (EC 3.5.4.25)
  ribH (APP7_0409): 6,7-dimethyl-8-ribityllumazine synthase (EC 2.5.1.9)
